Ligand-dependent caspase activation

Organism: Homo sapiens
Source: Reactome R-HSA-140534; GO: positive regulation of endopeptidase activity (GO:0010950)

Caspase-8 is synthesized as zymogen (procaspase-8) and is formed from procaspase-8 as a cleavage product. However, the cleavage itself appears not to be sufficient for the formation of an active caspase-8. Only the coordinated dimerization and cleavage of the zymogen produce efficient activation in vitro and apoptosis in cellular systems [Boatright KM and Salvesen GS 2003; Keller N et al 2010; Oberst A et al 2010].
The caspase-8 zymogens are present in the cells as inactive monomers, which are recruited to the death-inducing signaling complex (DISC) by homophilic interactions with the DED domain of FADD. The monomeric zymogens undergo dimerization and the subsequent conformational changes at the receptor complex, which results in the formation of catalytically active form of procaspase-8.[Boatright KM et al 2003; Donepudi M et al 2003; Keller N et al 2010; Oberst A et al 2010].
Evidence (PubMed): 14644197, 12620239, 20308068, 19851329, 12620240

Parent pathway: Caspase activation via extrinsic apoptotic signalling pathway
Child pathways:
- Regulation by c-FLIP
- Dimerization of procaspase-8

Steps (the source gives no order; links and order are inferred where one step's product is used by another):

Step 1: Caspase-8 processing within TLR4 complex
activated TLR4:TRIF:RIP1:FADD:pro-caspase-8 [endosome membrane] → activated TLR4:TRIF:RIP1:FADD [endosome membrane] + active caspase-8 [cytosol]
Catalyst: activated TLR4:TRIF:RIP1:FADD:pro-caspase-8 [endosome membrane], cysteine-type endopeptidase activity (active unit: CASP8(1-479)) (EC 3.4.22.-)
TLR4 and TLR3 signaling pathways were shown to mediate apoptosis in various human cell lines in the FADD:caspasse-8-dependent manner [Kalai M et al 2002; Kaiser WJ and Offermann MK 2005; Estornes Y et al 2012]. Caspase-8 zymogens (procaspase-8) are present in the cells as inactive monomers, containing a large N-terminal prodomain with two death effector domains (DED), and a C-terminal catalytic subunit composed of small and a large domains separated by a smaller linker region [Donepudi M et al 2003; Keller N et al 2009]. Dimerization is required for caspase-8 activation [Donepudi M et al 2003]. The dimerization event occurs at the receptor signaling complex. Once dimerized, caspase-8 zymogen undergoes a series of autoproteolytic cleavage events at aspartic acid residues in their interdomain linker regions. A second cleavage event between the the N-terminal prodomain and the catalytic domain releases the active caspase from the activation complex into the cytosol. The resulting fully active enzyme is a homodimer of catalytic domains, where each domain is compsed of a large p18 and a small p10 subunit [Keller N et al 2009; Oberst A et al 2010].
Where:
  activated TLR4:TRIF:RIP1:FADD:pro-caspase-8 = complex of TRIF:TRAM:TLR4:LY96:LPS:CD14, 2 RIPK1, 2 FADD, 2 CASP8(1-479)
  TRIF:TRAM:TLR4:LY96:LPS:CD14 = complex of 2 TICAM1, TRAM:TLR4:LY96:LPS:CD14
  TRAM:TLR4:LY96:LPS:CD14 = complex of 2 MyrG-p-S16-TICAM2, TLR4:LY96:LPS:CD14
  MyrG-p-S16-TICAM2: with N-myristoylglycine at 2, O-phospho-L-serine at 16
  TLR4:LY96:LPS:CD14 = complex of 2 TLR4:LY96, 2 GPI-N345-CD14, 2 LPS
  TLR4:LY96 = complex of LY96, TLR4
  GPI-N345-CD14: with N-asparaginyl-glycosylphosphatidylinositolethanolamine at 345
  LPS = lipopolysaccharide
  activated TLR4:TRIF:RIP1:FADD = complex of TRIF:TRAM:TLR4:LY96:LPS:CD14, 2 RIPK1, 2 FADD
  active caspase-8 = complex of 2 Caspase-8 dimer
  Caspase-8 dimer = complex of CASP8(385-479), CASP8(217-374)
Evidence (PubMed): 19278658, 21737330, 20308068, 12181749, 15814722, 12620240
Follows, from another pathway: TLR4-induced ripoptosome assembly (in TRIF-mediated programmed cell death)
Followed by: step 2
Leads on, in another pathway, to: Translocation of active caspase-8 to the mitochondrial membrane (in Apoptotic execution phase); CASP8 cleaves N4BP1 at D424, D490 (in Regulation of NF-kappa B signaling); Caspase-mediated cleavage of plectin-1 (in Caspase-mediated cleavage of cytoskeletal proteins); Caspase mediated cleavage of vimentin at IDVD (259) (in Caspase-mediated cleavage of cytoskeletal proteins)

Step 2: Caspase-8 processing in the DISC
DISC:procaspase-8-dimer → DISC + 3 active caspase-8
Takes place in: cytosol
Catalyst: active caspase-8, cysteine-type endopeptidase activity (active unit: Caspase-8 dimer) (EC 3.4.22.-)
Negative regulators: viral c-FLIP homologue
Caspase-8 zymogens are present in the cells as inactive monomers, containing a large N-terminal prodomain with two death effector domains (DED), and a C-terminal catalytic subunit composed of small and a large domains separated by a smaller linker region [Donepudi M et al 2003; Keller N et al 2009]. Dimerization is required for the caspase-8 activation [Donepudi M et al 2003]. Once dimerized, caspase-8 zymogen undergoes a series of autoproteolytic cleavage events at aspartic acid residues in their interdomain linker regions. A second cleavage event between the the N-terminal prodomain and the catalytic domain releases the active caspase from the activation complex into the cytosol. The resulting fully active enzyme is a homodimer of catalytic domains, where each domain is composed of a large p18 and a small p10 subunit [Keller N et al 2009; Oberst A et al 2010].
Where:
  DISC:procaspase-8-dimer = any of FASL:FAS receptor trimer:FADD:procaspase-8-dimer, TRAF2:TRADD:RIP1:FADD:2xCASP8(1-479), TNFSF10:TNFRSF10A,B:FADD:2xCASP8(1-479)
  FASL:FAS receptor trimer:FADD:procaspase-8-dimer = complex of FASL:FAS Receptor Trimer:FADD, procaspase-8 dimer
  FASL:FAS Receptor Trimer:FADD = complex of FASL:FAS Receptor Trimer, 2 FADD
  FASL:FAS Receptor Trimer = complex of 3 FASL:FAS Receptor monomer
  FASL:FAS Receptor monomer = complex of FASLG(1-281), FAS
  procaspase-8 dimer = complex of 2 CASP8(1-479)
  TRAF2:TRADD:RIP1:FADD:2xCASP8(1-479) = complex of TRADD:TRAF2:RIPK1:FADD, procaspase-8 dimer
  TRADD:TRAF2:RIPK1:FADD = complex of TRAF2:TRADD:RIPK1, 2 FADD
  TRAF2:TRADD:RIPK1 = complex of 3 TRAF2, RIPK1, 3 TRADD
  TNFSF10:TNFRSF10A,B:FADD:2xCASP8(1-479) = complex of procaspase-8 dimer, TNFSF10:TNFRSF10A,B:FADD
  TNFSF10:TNFRSF10A,B:FADD = complex of TNFSF10:TNFRSF10A,B Trimer, 2 FADD
  TNFSF10:TNFRSF10A,B Trimer = complex of 3 TRAIL:DR4,5
  TRAIL:DR4,5 = complex of DR4,DR5, TNFSF10
  DR4,DR5 = any of TNFRSF10A, TNFRSF10B
  DISC = any of FASL:FAS Receptor Trimer:FADD, TRADD:TRAF2:RIPK1:FADD, TNFSF10:TNFRSF10A,B:FADD
  viral c-FLIP homologue = any of MC159 (MC159L), ORF71
Evidence (PubMed): 19278658, 20308068, 12620240
Follows, from another pathway: FAS-mediated dimerization of procaspase-8 (in Dimerization of procaspase-8); TRAIL-mediated dimerization of procaspase-8 (in Dimerization of procaspase-8); TNF-mediated dimerization of procaspase-8 (in Dimerization of procaspase-8)
Leads on, in another pathway, to: Caspase-8 activates BID by cleavage (in Activation of BID and translocation to mitochondria); Viral inhibitor of caspase-8 activation (UL36) binds caspase-8 (in Regulation of TNFR1 signaling); RIPK3 is cleaved by CASP8 (in Regulation of necroptotic cell death); Viral serpin blocks caspase-8 activity (in Microbial modulation of RIPK1-mediated regulated necrosis); Translocation of active caspase-8 to the mitochondrial membrane (in Apoptotic execution phase); RIPK1 is cleaved by CASP8 (in Regulation of necroptotic cell death); Caspase-mediated cleavage of plectin-1 (in Caspase-mediated cleavage of cytoskeletal proteins); Caspase mediated cleavage of vimentin at IDVD (259) (in Caspase-mediated cleavage of cytoskeletal proteins)

Genes (sub-pathways included) (16): CASP8, CD14, CFLAR, FADD, FAS, FASLG, LY96, RIPK1, TICAM1, TICAM2, TLR4, TNFRSF10A, TNFRSF10B, TNFSF10, TRADD, TRAF2
Molluscum contagiosum virus subtype 1 genes: MC159L
Human herpesvirus 8 strain GK18 genes: ORF71